Pathway: ADP-L-glycero-beta-D-manno-heptose biosynthesis
Organism: Sulfurimonas denitrificans (strain ATCC 33889 / DSM 1251) (Thiomicrospira denitrificans (strain ATCC 33889 / DSM 1251))

Class: Nucleotide-sugar biosynthesis

Sub-pathway: ADP-L-glycero-beta-D-manno-heptose from D-glycero-beta-D-manno-heptose 7-phosphate
Step 1 of 4: Bifunctional protein HldE, gene hldE (Suden_0580), UniProt Q30T22, EC 2.7.1.167, 2.7.7.70
  D-glycero-beta-D-manno-heptose 7-phosphate + ATP = D-glycero-beta-D-manno-heptose 1,7-bisphosphate + ADP + H(+) [RHEA:27473]
  D-glycero-beta-D-manno-heptose 1-phosphate + ATP + H(+) = ADP-D-glycero-beta-D-manno-heptose + diphosphate [RHEA:27465]
  Function: Catalyzes the phosphorylation of D-glycero-D-manno-heptose 7-phosphate at the C-1 position to selectively form D-glycero-beta-D-manno-heptose-1,7-bisphosphate.
  Function: Catalyzes the ADP transfer from ATP to D-glycero-beta-D-manno-heptose 1-phosphate, yielding ADP-D-glycero-beta-D-manno-heptose.
  Evidence for the pathway: by sequence model
Step 3 of 4: Bifunctional protein HldE, gene hldE (Suden_0580), UniProt Q30T22, EC 2.7.1.167, 2.7.7.70
  D-glycero-beta-D-manno-heptose 7-phosphate + ATP = D-glycero-beta-D-manno-heptose 1,7-bisphosphate + ADP + H(+) [RHEA:27473]
  D-glycero-beta-D-manno-heptose 1-phosphate + ATP + H(+) = ADP-D-glycero-beta-D-manno-heptose + diphosphate [RHEA:27465]
  Function: Catalyzes the phosphorylation of D-glycero-D-manno-heptose 7-phosphate at the C-1 position to selectively form D-glycero-beta-D-manno-heptose-1,7-bisphosphate.
  Function: Catalyzes the ADP transfer from ATP to D-glycero-beta-D-manno-heptose 1-phosphate, yielding ADP-D-glycero-beta-D-manno-heptose.
  Evidence for the pathway: by sequence model
